MNXR198884: L-aspartate oxidase

Reaction: L-aspartate (MNXM1364497) + ubiquinone-8 (MNXM1368798) = Iminoaspartate (MNXM1370455) + ubiquinol-8 (MNXM191) + H(+) (MNXM1)
Mass and charge balanced.

The same reaction in each source database:
- BiGG ASPO3 (L-aspartate oxidase): H+ + Iminoaspartate + Ubiquinol-8 = L-Aspartate + Ubiquinone-8
- BiGG ASPO3_1 (L-aspartate oxidase): Iminoaspartate + Ubiquinol-8 = L-Aspartate + Ubiquinone-8
